Spinal cord motor neuron cell fate specification enabled by gan Drer
GO-CAM causal activity model. Organism: Danio rerio.
Gene products: gan

Activities:
1. activity of gan [mutant phenotype: PMID 31503551]
   is causally upstream of or within spinal cord motor neuron cell fate specification [mutant phenotype: PMID 31503551]
2. activity of gan [mutant phenotype: PMID 31503551]
   is causally upstream of or within regulation of somitogenesis [mutant phenotype: PMID 31503551]
3. activity of gan [mutant phenotype: PMID 31503551]
   is causally upstream of or within regulation of axonogenesis [mutant phenotype: PMID 31503551]
4. activity of gan [mutant phenotype: PMID 31503551]
   is causally upstream of or within regulation of neuromuscular junction development [mutant phenotype: PMID 31503551]
5. activity of gan [mutant phenotype: PMID 31503551]
   is causally upstream of or within regulation of smoothened signaling pathway [mutant phenotype: PMID 31503551]
Other statements:
- gan
- molecular_function
- regulation of axonogenesis
- regulation of neuromuscular junction development
- regulation of smoothened signaling pathway
- regulation of somitogenesis
- spinal cord motor neuron cell fate specification